morin (part 1 of 2)
Rattus norvegicus, Comparative Toxicogenomics Database, MeSH C008548

Morin results in increased phosphorylation of protein:
- Eif2ak3 (PMID 32028820)

Interactions in context:
- morin inhibits the reaction [Ifosfamide results in increased activity of ACHE protein] (PMID 31722249)
- morin inhibits the reaction [Dimethylnitrosamine results in increased expression of ACTA2 mRNA] (PMID 18629640)
- morin inhibits the reaction [Dimethylnitrosamine results in increased expression of ACTA2 protein] (PMID 18629640)
- morin analog inhibits the reaction [[Streptozocin co-treated with Dietary Fats] results in decreased expression of ADIPOQ protein] (PMID 24854284)
- morin inhibits the reaction [Excitatory Amino Acid Agonists affects the localization of AIFM1 protein] (PMID 19201465)
- morin inhibits the reaction [Acetaminophen results in decreased phosphorylation of AKT1 protein] (PMID 26767949)
- morin inhibits the reaction [Excitatory Amino Acid Agonists results in decreased phosphorylation of AKT1 protein] (PMID 19201465)
- morin inhibits the reaction [Streptozocin results in increased expression of AKT1 mRNA] (PMID 35414346)
- morin inhibits the reaction [Doxorubicin affects the expression of AQP2 protein] (PMID 31100273)
- morin inhibits the reaction [[bisphenol S co-treated with diethyl phthalate] results in increased expression of AR mRNA] (PMID 35900689)
- morin inhibits the reaction [Cadmium results in increased expression of ATF6 mRNA] (PMID 38238535)
- morin inhibits the reaction [Acetaminophen results in increased expression of BAX protein] (PMID 26767949)
- morin inhibits the reaction [[bisphenol S co-treated with diethyl phthalate] results in increased expression of BAX mRNA] (PMID 35900689)
- morin inhibits the reaction [Cadmium results in increased expression of BAX mRNA] (PMID 38238535)
- morin inhibits the reaction [Diethylnitrosamine results in decreased expression of BAX protein] (PMID 19931519)
- morin inhibits the reaction [Doxorubicin affects the expression of BAX protein] (PMID 31100273)
- morin inhibits the reaction [Excitatory Amino Acid Agonists results in increased expression of BAX protein] (PMID 19201465)
- morin inhibits the reaction [Streptozocin results in increased expression of BAX mRNA] (PMID 35414346)
- morin inhibits the reaction [titanium dioxide results in increased expression of BAX mRNA] (PMID 28844848)
- morin inhibits the reaction [Ifosfamide results in increased activity of BCHE protein] (PMID 31722249)
- morin inhibits the reaction [Acetaminophen results in decreased expression of BCL2 protein] (PMID 26767949)
- morin inhibits the reaction [Cadmium results in decreased expression of BCL2 mRNA] (PMID 38238535)
- morin inhibits the reaction [Diethylnitrosamine results in increased expression of BCL2 protein] (PMID 19931519)
- morin inhibits the reaction [Doxorubicin results in decreased expression of BCL2 protein] (PMID 31100273)
- morin inhibits the reaction [Ifosfamide results in decreased expression of BCL2 mRNA] (PMID 31722249)
- morin inhibits the reaction [Streptozocin results in increased expression of BCL2 mRNA] (PMID 35414346)
- morin inhibits the reaction [titanium dioxide results in decreased expression of BCL2 mRNA] (PMID 28844848)
- morin inhibits the reaction [Streptozocin results in increased expression of BCL2L1 mRNA] (PMID 35414346)
- morin inhibits the reaction [Ifosfamide results in increased expression of BDNF mRNA] (PMID 31722249)
- morin inhibits the reaction [Streptozocin results in increased expression of BDNF mRNA] (PMID 35414346)
- morin inhibits the reaction [Cadmium results in increased expression of CASP12 mRNA] (PMID 38238535)
- morin inhibits the reaction [Acetaminophen results in increased activity of CASP3 protein] (PMID 26767949)
- morin inhibits the reaction [Acetaminophen results in increased cleavage of CASP3 protein] (PMID 26767949)
- morin inhibits the reaction [Diethylnitrosamine results in decreased expression of CASP3 protein] (PMID 19931519)
- morin inhibits the reaction [Ifosfamide results in increased activity of CASP3 protein] (PMID 31722249)
- morin inhibits the reaction [Streptozocin results in increased expression of CASP3 mRNA] (PMID 35414346)
- morin inhibits the reaction [titanium dioxide results in increased expression of CASP3 mRNA] (PMID 28844848)
- morin inhibits the reaction [Acetaminophen results in increased activity of CASP9 protein] (PMID 26767949)
- morin inhibits the reaction [Diethylnitrosamine results in decreased expression of CASP9 protein] (PMID 19931519)
- Indomethacin promotes the reaction [morin inhibits the reaction [Freund's Adjuvant results in decreased activity of CAT protein]] (PMID 25698669)
- morin analog inhibits the reaction [[Streptozocin co-treated with Dietary Fats] results in decreased activity of CAT protein] (PMID 24854284)
- morin inhibits the reaction [Acetaminophen results in decreased activity of CAT protein] (PMID 26767949)
- morin inhibits the reaction [[bisphenol S co-treated with diethyl phthalate] results in decreased activity of CAT protein] (PMID 35900689)
- morin inhibits the reaction [Doxorubicin results in decreased activity of CAT protein] (PMID 31100273)
- morin inhibits the reaction [Excitatory Amino Acid Agonists results in decreased activity of CAT protein] (PMID 19201465)
- morin inhibits the reaction [Freund's Adjuvant results in decreased activity of CAT protein] (PMID 25698669)
- morin inhibits the reaction [Ifosfamide results in decreased activity of CAT protein] (PMID 31722249)
- morin inhibits the reaction [Streptozocin results in decreased activity of CAT protein] (PMID 35414346)
- morin promotes the reaction [Indomethacin inhibits the reaction [Freund's Adjuvant results in decreased activity of CAT protein]] (PMID 25698669)
- Indomethacin promotes the reaction [morin inhibits the reaction [Freund's Adjuvant results in increased expression of CCL2 protein]] (PMID 25698669)
- [morin co-treated with Indomethacin] inhibits the reaction [Freund's Adjuvant results in increased expression of CCL2 mRNA] (PMID 25698669)
- morin inhibits the reaction [Freund's Adjuvant results in increased expression of CCL2 mRNA] (PMID 25698669)
- morin inhibits the reaction [Freund's Adjuvant results in increased expression of CCL2 protein] (PMID 25698669)
- morin promotes the reaction [Indomethacin inhibits the reaction [Freund's Adjuvant results in increased expression of CCL2 protein]] (PMID 25698669)
- [Indomethacin co-treated with morin] inhibits the reaction [Freund's Adjuvant results in increased expression of CP protein] (PMID 25698669)
- morin inhibits the reaction [Freund's Adjuvant results in increased expression of CP protein] (PMID 25698669)
- [morin co-treated with Indomethacin] inhibits the reaction [Freund's Adjuvant results in increased activity of CTSD protein] (PMID 25698669)
- morin inhibits the reaction [Freund's Adjuvant results in increased activity of CTSD protein] (PMID 25698669)
- morin inhibits the reaction [Diethylnitrosamine results in decreased expression of CYCS protein] (PMID 19931519)
- morin inhibits the reaction [Streptozocin results in increased expression of CYCS mRNA] (PMID 35414346)
- morin inhibits the reaction [Cadmium results in increased expression of DDIT3 mRNA] (PMID 38238535)
- [morin co-treated with 1,2-Dimethylhydrazine] results in increased phosphorylation of EIF2A protein (PMID 32028820)
- [1,2-Dimethylhydrazine co-treated with morin] results in increased expression of EIF2AK3 protein (PMID 32028820)
- morin inhibits the reaction [Cadmium results in increased phosphorylation of EIF2AK3 protein] (PMID 38238535)
- morin inhibits the reaction [titanium dioxide results in increased expression of FAS mRNA] (PMID 28844848)
- morin inhibits the reaction [Ifosfamide results in increased expression of FOS protein] (PMID 31722249)
- morin inhibits the reaction [titanium dioxide results in increased expression of FSHB protein] (PMID 28844848)
- morin inhibits the reaction [Ifosfamide results in increased expression of GFAP protein] (PMID 31722249)
- morin analog inhibits the reaction [[Streptozocin co-treated with Dietary Fats] results in increased activity of GPT protein] (PMID 24854284)
- morin inhibits the reaction [Cadmium results in increased activity of GPT protein] (PMID 38238535)
- morin inhibits the reaction [Doxorubicin results in increased activity of GPT protein] (PMID 31100273)
- morin inhibits the reaction [[bisphenol S co-treated with diethyl phthalate] results in decreased activity of GPX1 protein] (PMID 35900689)
- [1,2-Dimethylhydrazine co-treated with morin] results in increased expression of GPX2 mRNA (PMID 32028820)
- morin inhibits the reaction [Acetaminophen results in decreased phosphorylation of GSK3B protein] (PMID 26767949)
- morin inhibits the reaction [Diethylnitrosamine results in increased expression of GSK3B protein modified form] (PMID 19931519)
- morin inhibits the reaction [Streptozocin results in decreased activity of GSR protein] (PMID 35414346)
- [1,2-Dimethylhydrazine co-treated with morin] results in increased expression of HMOX1 mRNA (PMID 32028820)
- morin inhibits the reaction [Acetaminophen results in decreased expression of HMOX1 protein] (PMID 26767949)
- morin inhibits the reaction [Cadmium results in increased expression of HSPA5 mRNA] (PMID 38238535)
- morin inhibits the reaction [Cadmium results in increased expression of IFNG protein] (PMID 38238535)
- morin inhibits the reaction [[bisphenol S co-treated with diethyl phthalate] results in decreased expression of IL10 mRNA] (PMID 35900689)
- morin inhibits the reaction [Cadmium results in decreased expression of IL10 protein] (PMID 38238535)
- [morin co-treated with Indomethacin] inhibits the reaction [Freund's Adjuvant results in increased expression of IL17A mRNA] (PMID 25698669)
- morin inhibits the reaction [Freund's Adjuvant results in increased expression of IL17A mRNA] (PMID 25698669)
- Indomethacin promotes the reaction [morin inhibits the reaction [Freund's Adjuvant results in increased expression of IL1B protein]] (PMID 25698669)
- [morin co-treated with Indomethacin] inhibits the reaction [Freund's Adjuvant results in increased expression of IL1B mRNA] (PMID 25698669)
- morin inhibits the reaction [[bisphenol S co-treated with diethyl phthalate] results in increased expression of IL1B mRNA] (PMID 35900689)
- morin inhibits the reaction [Cadmium results in increased expression of IL1B protein] (PMID 38238535)
- morin inhibits the reaction [Doxorubicin results in increased expression of IL1B protein] (PMID 31100273)
- morin inhibits the reaction [Freund's Adjuvant results in increased expression of IL1B mRNA] (PMID 25698669)
- morin inhibits the reaction [Freund's Adjuvant results in increased expression of IL1B protein] (PMID 25698669)
- morin promotes the reaction [Indomethacin inhibits the reaction [Freund's Adjuvant results in increased expression of IL1B protein]] (PMID 25698669)
- morin inhibits the reaction [Cadmium results in decreased expression of IL4 protein] (PMID 38238535)
- [morin co-treated with Indomethacin] inhibits the reaction [Freund's Adjuvant results in increased expression of IL6 mRNA] (PMID 25698669)
- morin inhibits the reaction [Cadmium results in increased expression of IL6 protein] (PMID 38238535)
- morin inhibits the reaction [Freund's Adjuvant results in increased expression of IL6 mRNA] (PMID 25698669)
- morin analog inhibits the reaction [[Streptozocin co-treated with Dietary Fats] results in decreased expression of INS1 protein] (PMID 24854284)
- morin inhibits the reaction [Streptozocin results in decreased expression of INS1 protein] (PMID 35414346)
- [morin co-treated with Indomethacin] inhibits the reaction [Freund's Adjuvant results in increased expression of JUN mRNA] (PMID 25698669)
- morin inhibits the reaction [Freund's Adjuvant results in increased expression of JUN mRNA] (PMID 25698669)
- morin inhibits the reaction [titanium dioxide results in decreased expression of KIT mRNA] (PMID 28844848)
- morin analog inhibits the reaction [[Streptozocin co-treated with Dietary Fats] results in increased expression of LEP protein] (PMID 24854284)
- morin inhibits the reaction [titanium dioxide results in increased expression of LHB protein] (PMID 28844848)
- morin inhibits the reaction [Excitatory Amino Acid Agonists results in increased phosphorylation of MAPK1 protein] (PMID 19201465)
- morin inhibits the reaction [Excitatory Amino Acid Agonists results in increased phosphorylation of MAPK3 protein] (PMID 19201465)
- morin inhibits the reaction [Ifosfamide results in increased activity of MAPK8 protein] (PMID 31722249)
- [1,2-Dimethylhydrazine co-treated with morin] results in increased expression of MGST1 mRNA (PMID 32028820)
- morin inhibits the reaction [Diethylnitrosamine results in increased expression of MMP2 protein] (PMID 19539802)
- morin inhibits the reaction [Diethylnitrosamine results in increased expression of MMP9 protein] (PMID 19539802)
- [1,2-Dimethylhydrazine co-treated with morin] affects the localization of NFE2L2 protein (PMID 32028820)
- morin inhibits the reaction [Acetaminophen results in decreased expression of and affects the localization of NFE2L2 protein] (PMID 26767949)
- morin inhibits the reaction [Acetaminophen results in increased ubiquitination of and results in decreased expression of NFE2L2 protein] (PMID 26767949)
- morin inhibits the reaction [Cadmium results in decreased expression of NFE2L2 protein] (PMID 38238535)
- morin inhibits the reaction [Ifosfamide results in decreased expression of NFE2L2 protein] (PMID 31722249)
- morin inhibits the reaction [Ifosfamide results in increased activity of NOS1 protein] (PMID 31722249)
- [morin co-treated with Indomethacin] inhibits the reaction [Freund's Adjuvant results in increased expression of NOS2 mRNA] (PMID 25698669)
- morin inhibits the reaction [Freund's Adjuvant results in increased expression of NOS2 mRNA] (PMID 25698669)
- morin inhibits the reaction [Doxorubicin affects the expression of NPHS1 protein] (PMID 31100273)
- morin inhibits the reaction [Acetaminophen results in decreased activity of NQO1 protein] (PMID 26767949)
- morin inhibits the reaction [Acetaminophen results in decreased expression of NQO1 protein] (PMID 26767949)
- morin inhibits the reaction [Streptozocin results in increased expression of NTRK2 mRNA] (PMID 35414346)
- morin inhibits the reaction [[bisphenol S co-treated with diethyl phthalate] results in increased activity of PDE5A protein] (PMID 35900689)
- morin inhibits the reaction [Diethylnitrosamine results in increased expression of PDK1 protein modified form] (PMID 19931519)
- morin inhibits the reaction [Acetaminophen results in increased expression of PHLPP2 protein] (PMID 26767949)
- morin inhibits the reaction [Diethylnitrosamine results in decreased expression of PTEN protein modified form] (PMID 19931519)
- Indomethacin promotes the reaction [morin inhibits the reaction [Freund's Adjuvant results in increased expression of PTGS2 protein]] (PMID 25698669)
- [morin co-treated with Indomethacin] inhibits the reaction [Freund's Adjuvant results in increased expression of PTGS2 mRNA] (PMID 25698669)
- morin inhibits the reaction [Diethylnitrosamine results in increased expression of PTGS2 mRNA] (PMID 19539802)
- morin inhibits the reaction [Diethylnitrosamine results in increased expression of PTGS2 protein] (PMID 19539802)
- morin inhibits the reaction [Freund's Adjuvant results in increased expression of PTGS2 mRNA] (PMID 25698669)
